Pathway figure: Detection of bacteria using antimicrobial polymer derived via ring-opening metathesis (romp) pathway
Paper: Detection of bacteria using antimicrobial polymer derived via ring-opening metathesis (romp) pathway. N. Ceren SÜER, et al. Turk J Chem. 2021;45(4):986-1003. PMC8517495, S3

Caption: Synthesis of copolymers series 2a-2e and 3a-3e.
